A compound

Properties
  Formula: C44H52N8O10
  Exact mass: 852.3806
  Mol weight: 852.9313

The compound described above: Pristinamycin IC
KEGG compound C11617
Also called: Vernamycin B gamma; 2-D-Alanine-4-[4-(dimethylamino)-N-methyl-L-phenylalanine]virginiamycin S1

Cross-references
  CAS: 28979-74-0
  PubChem: 13782
  ChEBI: 8419
  NIKKAJI: J34.325K
